Endophytes' involvement in isoprenoid biosynthesis modulation
Endophytic bacteria: a sustainable strategy for enhancing medicinal plant cultivation and preserving microbial diversity. Giulia Semenzato, et al. Front Microbiol. 2024;15(NA). PMC11609176, F1

Schematic representation of endophytes' involvement in isoprenoid biosynthesis modulation. The central plant cell illustrates the MVA and MEP pathways from which monoterpenes, diterpenes, triterpenes, and sesquiterpenes are derived (compounds are reported in black, while enzymes catalyzing the reactions are in red). On the right, three colored boxes elucidate the underlying mechanisms contributing to the enhanced expression of isoprenoids biosynthetic genes in three medicinal plants: Bacopa monnieri (blue), Atractylodes lancea (pink), and Withania somnifera (orange). Arrows on the bottom of the plant cell are colored accordingly and indicate the specific metabolites whose concentration is increased after the endophytes' inoculation (Bacoside A, withanolides and withaferins, and volatile oils). Colored dots associated with enzymes denote their upregulated gene expression correlated with various endophyte-mediated mechanisms. The left magnification highlights additional enzymes in the triterpene biosynthetic pathway whose expression was upregulated after the endophytes' inoculation

Automatic matches of the figure's words to Homo sapiens gene names (unchecked): CTSL, NLN, SERPINA3, HMGA1, CXCL9, CMPK1, GNB1, PAFAH1B1, YWHAE, SF3B1, TET2, ASXL1, GATA3, PMVK, FDFT1, CSE1L, CTNND1, BCAR1, TMX2-CTNND1, SULT1E1, SGTA, MSX2, FDPS, BAS, COL1A1, GGPS1, SUGCT
